CASQ2
Organism: Homo sapiens
Identifier: O14958
Protein name: Calsequestrin-2

Regulation collected from pathway and interaction resources:
- CSNK2A1 (Casein kinase II subunit alpha) acts on CASQ2 [HPRD, HPRD-phos, PhosphoPoint, PhosphoSite, SIGNOR, iPTMnet; PMID 1985907, 21416293]
- CSNK2A2 (Casein kinase II subunit alpha') acts on CASQ2 [HPRD, HPRD-phos, NetworKIN, PhosphoPoint, PhosphoSite, SIGNOR, iPTMnet; PMID 1985907, 17570479]
- Phosphorylation at Ser385 by CSNK2A1 [HPRD, KEA, PhosphoSite, SIGNOR; PMID 1985907]; CSNK2A2 [HPRD, KEA, PhosphoSite, SIGNOR; PMID 1985907]
- Phosphorylation at Ser393 by CSNK2A1 [PhosphoSite]
- Binding partners, no direction known: TRDN [BioGRID, HINT, HPRD; PMID 10748065, 11113462, 7721813, 11069905, 14638677, 9287354]

Intercellular roles and location: intracellular